Organism: Alicyclobacillus acidocaldarius subsp. acidocaldarius (strain ATCC 27009 / DSM 446 / BCRC 14685 / JCM 5260 / KCTC 1825 / NBRC 15652 / NCIMB 11725 / NRRL B-14509 / 104-IA) (Bacillus acidocaldarius)

Sub-pathway: L-isoleucine from 2-oxobutanoate
Step 2 of 4: Ketol-acid reductoisomerase (NADP(+)), gene ilvC (Aaci_2227), UniProt C8WR67, EC 1.1.1.86
  (2R)-2,3-dihydroxy-3-methylbutanoate + NADP(+) = (2S)-2-acetolactate + NADPH + H(+) [RHEA:22068] PMID:25849365
  (2R,3R)-2,3-dihydroxy-3-methylpentanoate + NADP(+) = (S)-2-ethyl-2-hydroxy-3-oxobutanoate + NADPH + H(+) [RHEA:13493]
  Cofactors: Mg(2+)
  Function: Involved in the biosynthesis of branched-chain amino acids (BCAA). Catalyzes an alkyl-migration followed by a ketol-acid reduction of (S)-2-acetolactate (S2AL) to yield (R)-2,3-dihydroxy-isovalerate. In the isomerase reaction, S2AL is rearranged via a Mg-dependent methyl migration to produce 3-hydroxy-3-methyl-2-ketobutyrate (HMKB). In the reductase reaction, this 2-ketoacid undergoes a metal-dependent reduction by NADPH to yield (R)-2,3-dihydroxy-isovalerate.
  Evidence for the pathway: by sequence model

Pathway: L-isoleucine biosynthesis (amino-acid biosynthesis) in Alicyclobacillus acidocaldarius subsp. acidocaldarius (strain ATCC 27009 / DSM 446 / BCRC 14685 / JCM 5260 / KCTC 1825 / NBRC 15652 / NCIMB 11725 / NRRL B-14509 / 104-IA) (Bacillus acidocaldarius).
